E4F1: innate immunity interactions
Curated in InnateDB. Organism: Homo sapiens.

Phosphorylation of E4F1 by ATM (phosphorylation reaction; ATM as enzyme, E4F1 as enzyme target). in-gel kinase assay, PMID 10608806